Reaction catalysed:
- (R)-4'-phosphopantothenate + L-cysteine + ATP = N-[(R)-4-phosphopantothenoyl]-L-cysteine + AMP + diphosphate + H(+)
Rhea reactions: (R)-4'-phosphopantothenate + L-cysteine + ATP = N-[(R)-4-phosphopantothenoyl]-L-cysteine + AMP + diphosphate + H(+) (RHEA:25156)
Pathways recorded on its proteins:
- Cofactor biosynthesis; coenzyme A biosynthesis; CoA from (R)-pantothenate (3)

Swiss-Prot proteins (3 in 3 organisms):
- Arabidopsis thaliana (Mouse-ear cress): PPCS1 (Q8GXR5)
- Homo sapiens (Human): PPCS (Q9HAB8)
- Mus musculus (Mouse): Ppcs (Q8VDG5)

This is EC 6.3.2.51, phosphopantothenate--cysteine ligase (ATP).
Other names: phosphopantothenoylcysteine synthetase
Class: Ligases (EC 6.-.-.-) > Forming carbon-nitrogen bonds (EC 6.3.-.-) > Acid--amino-acid ligases (peptide synthases) (EC 6.3.2.-)
